Pathway: AMP biosynthesis via de novo pathway
Organism: Escherichia coli O17:K52:H18 (strain UMN026 / ExPEC)

Class: Purine metabolism

Sub-pathway: AMP from IMP
Step 1 of 2: Adenylosuccinate synthetase, gene purA (ECUMN_4710), UniProt B7NGB1, EC 6.3.4.4
  IMP + L-aspartate + GTP = N(6)-(1,2-dicarboxyethyl)-AMP + GDP + phosphate + 2 H(+) [RHEA:15753]
  Cofactors: Mg(2+)
  Location: Cytoplasm
  Evidence for the pathway: by sequence model
